# Riboflavin biosynthesis, plants and bacteria, GTP => riboflavin/FMN/FAD
KEGG module M00125
Class: Pathway modules > Metabolism of cofactors and vitamins > Cofactor and vitamin metabolism

Reaction steps
1) GTP => 2,5-Diamino-6-(5-phospho-D-ribosylamino)pyrimidin-4(3H)-one. GTP + 4 H2O <=> Formate + 2,5-Diamino-6-(5-phospho-D-ribosylamino)pyrimidin-4(3H)-one + 2 Orthophosphate (R00425, EC 3.5.4.25); catalysed by GTP cyclohydrolase II (ribA, RIB1, K01497), 3,4-dihydroxy 2-butanone 4-phosphate synthase / GTP cyclohydrolase II (ribBA, K14652). Genes: budding yeast RIB1; Arabidopsis RIBA2, RIBA3, GCH; E. coli ribA.
2) 2,5-Diamino-6-(5-phospho-D-ribosylamino)pyrimidin-4(3H)-one => 5-Amino-6-(5'-phosphoribosylamino)uracil. 2,5-Diamino-6-(5-phospho-D-ribosylamino)pyrimidin-4(3H)-one + H2O <=> 5-Amino-6-(5'-phosphoribosylamino)uracil + Ammonia (R03459, EC 3.5.4.26); catalysed by diaminohydroxyphosphoribosylaminopyrimidine deaminase (ribD1, K01498), diaminohydroxyphosphoribosylaminopyrimidine deaminase / 5-amino-6-(5-phosphoribosylamino)uracil reductase (ribD, K11752). Genes: Arabidopsis PHS1, PyrD; E. coli ribD.
3) 5-Amino-6-(5'-phosphoribosylamino)uracil => 5-Amino-6-(5'-phospho-D-ribitylamino)uracil. 5-Amino-6-(5'-phospho-D-ribitylamino)uracil + NADP+ <=> 5-Amino-6-(5'-phosphoribosylamino)uracil + NADPH + H+ (R03458, EC 1.1.1.193); catalysed by 5-amino-6-(5-phosphoribosylamino)uracil reductase (ribD2, K00082), diaminohydroxyphosphoribosylaminopyrimidine deaminase / 5-amino-6-(5-phosphoribosylamino)uracil reductase (ribD, K11752). Genes: Arabidopsis PHS1, PyrD; E. coli ribD.
4) 5-Amino-6-(5'-phospho-D-ribitylamino)uracil => 5-Amino-6-(1-D-ribitylamino)uracil. 5-Amino-6-(5'-phospho-D-ribitylamino)uracil + H2O <=> 5-Amino-6-(1-D-ribitylamino)uracil + Orthophosphate (R07280, EC 3.1.3.104); catalysed by FMN hydrolase / 5-amino-6-(5-phospho-D-ribitylamino)uracil phosphatase (FHY1, K20860), FMN hydrolase / 5-amino-6-(5-phospho-D-ribitylamino)uracil phosphatase (ybjI, K20861), FMN hydrolase / 5-amino-6-(5-phospho-D-ribitylamino)uracil phosphatase (yigB, K20862), 5-amino-6-(5-phospho-D-ribitylamino)uracil phosphatase (K21063), 5-amino-6-(5-phospho-D-ribitylamino)uracil phosphatase (ycsE, yitU, K21064), 5-amino-6-(5-phospho-D-ribitylamino)uracil phosphatase (PYRP2, K22912). Genes: Arabidopsis FHY1, AT4G11570; E. coli ybjI, yigB.
5) New starting compound: D-Ribulose 5-phosphate => L-3,4-Dihydroxybutan-2-one 4-phosphate. D-Ribulose 5-phosphate <=> L-3,4-Dihydroxybutan-2-one 4-phosphate + Formate (R07281, EC 4.1.99.12); catalysed by 3,4-dihydroxy 2-butanone 4-phosphate synthase (ribB, RIB3, K02858), 3,4-dihydroxy 2-butanone 4-phosphate synthase / GTP cyclohydrolase II (ribBA, K14652). Genes: budding yeast RIB3; Arabidopsis RIBA2, RIBA3, GCH; E. coli ribB.
6) 5-Amino-6-(1-D-ribitylamino)uracil + L-3,4-Dihydroxybutan-2-one 4-phosphate => 6,7-Dimethyl-8-(D-ribityl)lumazine. 5-Amino-6-(1-D-ribitylamino)uracil + L-3,4-Dihydroxybutan-2-one 4-phosphate <=> 6,7-Dimethyl-8-(D-ribityl)lumazine + 2 H2O + Orthophosphate (R04457, EC 2.5.1.78); catalysed by 6,7-dimethyl-8-ribityllumazine synthase (ribH, RIB4, K00794). Genes: budding yeast RIB4; Arabidopsis COS1; E. coli ribE.
7) 6,7-Dimethyl-8-(D-ribityl)lumazine => Riboflavin. 2 6,7-Dimethyl-8-(D-ribityl)lumazine <=> Riboflavin + 5-Amino-6-(1-D-ribitylamino)uracil (R00066, EC 2.5.1.9); catalysed by riboflavin synthase (ribE, RIB5, K00793). Genes: budding yeast RIB5; Arabidopsis AT2G20690; E. coli ribC.
8) Riboflavin => FMN. ATP + Riboflavin <=> ADP + FMN (R00549, EC 2.7.1.26); catalysed by riboflavin kinase / FMN adenylyltransferase (ribF, K11753), riboflavin kinase / FMN hydrolase (FHY, K20884). Genes: Arabidopsis FMN/FHY; E. coli ribF.
9) FMN => FAD. ATP + FMN <=> Diphosphate + FAD (R00161, EC 2.7.7.2); catalysed by riboflavin kinase / FMN adenylyltransferase (ribF, K11753), FAD synthetase (RIBF, K22949). Genes: Arabidopsis AT5G08340, AT5G23330; E. coli ribF.

Required orthologs, block by block
1) GTP cyclohydrolase II (ribA, RIB1, K01497) or 3,4-dihydroxy 2-butanone 4-phosphate synthase / GTP cyclohydrolase II (ribBA, K14652)
2) diaminohydroxyphosphoribosylaminopyrimidine deaminase (ribD1, K01498), then [5-amino-6-(5-phosphoribosylamino)uracil reductase (ribD2, K00082) or diaminohydroxyphosphoribosylaminopyrimidine deaminase / 5-amino-6-(5-phosphoribosylamino)uracil reductase (ribD, K11752)]
3) 5-amino-6-(5-phospho-D-ribitylamino)uracil phosphatase (PYRP2, K22912) or FMN hydrolase / 5-amino-6-(5-phospho-D-ribitylamino)uracil phosphatase (FHY1, K20860) or FMN hydrolase / 5-amino-6-(5-phospho-D-ribitylamino)uracil phosphatase (ybjI, K20861) or FMN hydrolase / 5-amino-6-(5-phospho-D-ribitylamino)uracil phosphatase (yigB, K20862) or 5-amino-6-(5-phospho-D-ribitylamino)uracil phosphatase (K21063) or 5-amino-6-(5-phospho-D-ribitylamino)uracil phosphatase (ycsE, yitU, K21064)
4) 3,4-dihydroxy 2-butanone 4-phosphate synthase (ribB, RIB3, K02858) or 3,4-dihydroxy 2-butanone 4-phosphate synthase / GTP cyclohydrolase II (ribBA, K14652)
5) 6,7-dimethyl-8-ribityllumazine synthase (ribH, RIB4, K00794)
6) riboflavin synthase (ribE, RIB5, K00793)
7) riboflavin kinase / FMN hydrolase (FHY, K20884), then [FAD synthetase (RIBF, K22949) or riboflavin kinase / FMN adenylyltransferase (ribF, K11753)]

Logical definition
(K01497,K14652) (K01498 K00082,K11752) (K22912,K20860,K20861,K20862,K21063,K21064) (K02858,K14652) K00794 K00793 (K20884 K22949,K11753)

Organisms with the complete set
  2863 genomes: Bacteria 2704, Plants 159
  Including Arabidopsis thaliana (thale cress), Escherichia coli K-12 MG1655, Bacillus subtilis subsp. subtilis 168

Pathways
  Riboflavin metabolism (map00740)
  Metabolic pathways (map01100)
  Biosynthesis of secondary metabolites (map01110)
  Biosynthesis of cofactors (map01240)

References
  Bacher A et al. Biosynthesis of vitamin b2 (riboflavin). Annu Rev Nutr 20:153-67 (2000) doi:10.1146/annurev.nutr.20.1.153
  Garcia-Angulo VA. Overlapping riboflavin supply pathways in bacteria. Crit Rev Microbiol 43:196-209 (2017) doi:10.1080/1040841X.2016.1192578
